Equation: L-dopachrome = 5,6-dihydroxyindole-2-carboxylate
Left side:
- L-dopachrome [L-dopachromate]: CHEBI:57509; formula C9H6NO4, charge -1; SMILES O=C1C=C2C[C@@H](C(=O)[O-])NC2=CC1=O
Right side:
- 5,6-dihydroxyindole-2-carboxylate: CHEBI:16875; formula C9H6NO4, charge -1; SMILES O=C([O-])c1cc2cc(O)c(O)cc2[nH]1
Reaction SMILES (left to right): [H][C@@]1(C(=O)[O-])CC2=C/C(=O)C(=O)/C=C\2N1>>O=C([O-])/C1=C/C2=CC(O)=C(O)C=C2N1
Status: approved, chemically balanced.

Enzymes curated in Swiss-Prot (25 proteins, 19 organisms):
- Drosophila melanogaster (Fruit fly): yellow-f2 (Q9VG08; experimental; PMID:12164780); yellow-f (Q9VG09; experimental; PMID:12164780)
- Homo sapiens (Human): MIF (P14174; experimental; PMID:17526494); DCT (P40126; by similarity)
- Mus musculus (Mouse): Dct (P29812; experimental; PMID:1537333); Mif (P34884; experimental; PMID:10933783, PMID:16780921, PMID:19188446)
- Trichuris trichiura (Whipworm) (Trichocephalus trichiurus): (P81748; experimental; PMID:11439086)
- Bos taurus (Bovine): MIF (P80177; by similarity); DCT (Q95119; by similarity)
- Brugia malayi (Filarial nematode worm): Bm1_28435 (P91850)
- Gallus gallus (Chicken): DCT (O93505); MIF (Q02960; by similarity)
- Macaca fascicularis (Crab-eating macaque) (Cynomolgus monkey): MIF (Q4R549; by similarity)
- Macaca mulatta (Rhesus macaque): MIF (Q6DN04; by similarity)
- Meriones unguiculatus (Mongolian jird) (Gerbillus unguiculatus): MIF (O55052; by similarity)
- Onchocerca volvulus: mif1 (Q963F7; by similarity)
- Ovis aries (Sheep): MIF (Q1ZZU7; by similarity)
- Rattus norvegicus (Rat): Mif (P30904; by similarity)
- Sus scrofa (Pig): MIF (P80928; by similarity); DCT (Q4R1H1; by similarity)
- Trichinella spiralis (Trichina worm): (P81529)
- Trichuris muris (Mouse whipworm): (P81530)
- Wuchereria bancrofti: MIF (O44786)
- Xenopus laevis (African clawed frog): mif (Q76BK2; by similarity)
- Xenopus tropicalis (Western clawed frog) (Silurana tropicalis): mif (A9JSE7; by similarity)

Literature: PMID:11439086, PMID:19188446, PMID:9794786, PMID:8573077

Enzyme classification: EC 5.3.3.12, L-dopachrome isomerase
Gene Ontology function: GO:0004167 dopachrome isomerase activity
Cross-references: MetaCyc DOPACHROME-DELTA-ISOMERASE-RXN; Reactome R-HSA-5662660.3; KEGG R03673
Rhea entry RHEA:13041.
